ThuR regulon
Rhizobium etli CFN 42, RegPrecise 3

Biological process: Trehalose utilization
Effector: Trehalose
Regulator family: LacI
Regulator locus tag: RHE_PF00211
Regulog: ThuR - Rhizobiales
Regulator type: Transcription factor
Regulation mode: repressor
Size: 9 genes in 3 operons
Method: comparative genomics reconstruction; positions are relative to the first gene's start codon

Regulated operons:
- thuR. Sites: AATTGAAATCGATTTGGACA at -257 (score 5.6); AATTGAAATCGATTTCAATT at -97 (score 6.7). Genes: thuR (RHE_PF00211): Putative trehalose utilization regulator ThuR, LacI family.
- thuE-thuF-thuG-thuK-thuA-thuB. Sites: AATTGAAATCGATTTCAATT at -194 (score 6.7); TGTCCAAATCGATTTCAATT at -34 (score 5.6). Genes: thuE (RHE_PF00210): Putative trehalose ABC transporter, substrate-binding protein; thuF (RHE_PF00209): Putative trehalose ABC transporter, inner membrane protein; thuG (RHE_PF00208): Putative trehalose ABC transporter, inner membrane protein; thuK (RHE_PF00207): Putative trehalose ABC transporter, ATP-binding protein; thuA (RHE_PF00206): Trehalose utilization protein ThuA; thuB (RHE_PF00205): Trehalose utilization oxidoreductase protein ThuB.
- thuA2-thuB2. Site: TTTCCAAAGCGCTTTGAATT at -67 (score 5.7). Genes: thuA2 (RHE_CH03256): Trehalose utilization protein ThuA; thuB2 (RHE_CH03255): Trehalose utilization oxidoreductase protein ThuB.
